Pathway: S-adenosylmethioninamine biosynthesis
Organism: Hahella chejuensis (strain KCTC 2396)

Class: Amine and polyamine biosynthesis

Sub-pathway: S-adenosylmethioninamine from S-adenosyl-L-methionine
Step 1 of 1: S-adenosylmethionine decarboxylase proenzyme, gene speD (HCH_06136), UniProt Q2S990, EC 4.1.1.50
  S-adenosyl-L-methionine + H(+) = S-adenosyl 3-(methylsulfanyl)propylamine + CO2 [RHEA:15981]
  Cofactors: pyruvate
  Function: Catalyzes the decarboxylation of S-adenosylmethionine to S-adenosylmethioninamine (dcAdoMet), the propylamine donor required for the synthesis of the polyamines spermine and spermidine from the diamine putrescine.
  Evidence for the pathway: by sequence model
